Pathway figure: Adenosine A2b receptor promotes tumor progression of bladder urothelial carcinoma by enhancing MAPK signaling pathway
Paper: The adenosine A2b receptor promotes tumor progression of bladder urothelial carcinoma by enhancing MAPK signaling pathway. Yihong Zhou, et al. Oncotarget. 2017 Jul 25;8(30):48755-48768. PMC5564722, F7

Caption: Suppression of A2bR expression reduces the phosphorylation levels of P38, JNK and ERK. Moreover, it upregulates P21 but downregulates cyclin B1, D, E1, MMP-2 and MMP-9, which leads to inhibition of BUC cells proliferation, migration and invasion.
